Reaction: Iron(III) chelated carboxymycobactin T (R=8 carbon, final carbon is carboxyl group) [side 1] + H(+) [side 1] + ADP [side 1] + phosphate [side 1] = Iron(III) chelated carboxymycobactin T (R=8 carbon, final carbon is carboxyl group) [side 2] + ATP [side 1] + H2O [side 1]
Mass and charge balanced. Transport between compartments.

The same reaction in each source database:
- BiGG: ADP C10H12N5O10P2 [cytosol] + H+ [cytosol] + Phosphate [cytosol] + Iron(III) chelated carboxymycobactin T (R=8 carbon, final carbon is carboxyl group) [cytosol] = ATP C10H12N5O13P3 [cytosol] + H2O H2O [cytosol] + Iron(III) chelated carboxymycobactin T (R=8 carbon, final carbon is carboxyl group) [periplasm]

Names: Carboxymycobactin transport via ABC system periplasm

Source identifiers: BiGG CMCBTFabcpp
MetaNetX MNXR155309
